L-ascorbate biosynthesis VIII (engineered pathway) (MetaCyc pathway; reactions matched in BKMS-react)

- gluconate 2-dehydrogenase (acceptor) (EC 1.1.99.3); D-lactate dehydrogenase (acceptor) (EC 1.1.99.6): D-gluconate + acceptor = 2-dehydro-D-gluconate + reduced acceptor
   note: natural substrates, generic
   ids: KEGG R01742; MetaCyc GLUCONATE-2-DEHYDROGENASE-RXN; BRENDA BR36752
- dehydrogluconate dehydrogenase (EC 1.1.99.4): 2-dehydro-D-gluconate + acceptor = 2,5-didehydro-D-gluconate + reduced acceptor
   note: natural substrates, generic
   ids: KEGG R07153; MetaCyc DEHYDROGLUCONATE-DEHYDROGENASE-RXN; BRENDA BR36753
- glucose 1-dehydrogenase (PQQ, quinone) (EC 1.1.5.2) [Escherichia coli K-12 gcd]; glucose 1-dehydrogenase (FAD, quinone) (EC 1.1.5.9): D-glucose + ubiquinone = D-glucono-1,5-lactone + ubiquinol
   note: natural substrates
   ids: KEGG R06620; MetaCyc RXN0-6373; BRENDA BR47599,BS370875,BS439425
-  (EC 1.1.1); 2,5-didehydrogluconate reductase (2-dehydro-D-gluconate-forming) (EC 1.1.1.274); 2,5-didehydrogluconate reductase (2-dehydro-L-gulonate-forming) (EC 1.1.1.346) [Escherichia coli K-12 dkgA, dkgB]: 2-dehydro-L-gulonate + NADP+ = 2,5-didehydro-D-gluconate + NADPH + H+
   note: natural substrates
   ids: KEGG R08878; MetaCyc RXN-12105,RXN0-7020; BRENDA BR50380
- no enzyme assigned: L-ascorbate + H2O = 2-keto-L-gulonate
   note: natural substrates
   ids: MetaCyc RXN-12108
- 2,5-didehydrogluconate reductase (2-dehydro-D-gluconate-forming) (EC 1.1.1.274); 2,5-didehydrogluconate reductase (2-dehydro-L-gulonate-forming) (EC 1.1.1.346) [Escherichia coli K-12 dkgA, dkgB]: 2-dehydro-D-gluconate + NADP+ = 2,5-didehydro-D-gluconate + NADPH + H+
   note: natural substrates
   ids: KEGG R05823; MetaCyc 1.1.1.274-RXN; SABIO-RK 5414; BRENDA BR40530
- gluconolactonase (EC 3.1.1.17) [Homo sapiens RGN; Mus musculus Rgn]; dihydrocoumarin hydrolase (EC 3.1.1.35): D-glucono-1,5-lactone + H2O = D-gluconate
   note: natural substrates
   ids: KEGG R01519; MetaCyc GLUCONOLACT-RXN; BRENDA BR10647
Gene names in square brackets are Swiss-Prot proteins with that EC number.